MNXR198131: reaction in the MetaNetX namespace

Reaction: (2Z,4E)-2-hydroxyhexa-2,4-dienedioate (MNXM1371231) = 4-oxalocrotonate (MNXM738769)
Mass and charge balanced.
Compounds:
- (2Z,4E)-2-hydroxyhexa-2,4-dienedioate (MNXM1371231; chebi:28080), C6H4O5, charge -2, SMILES O=C([O-])/C=C/C=C(\O)C(=O)[O-]
- 4-oxalocrotonate (MNXM738769; metacycM:CPD-13337), C6H4O5, charge -2, SMILES O=C([O-])/C=C/CC(=O)C(=O)[O-]
EC numbers: 5.3.2.M1

The same reaction in each source database:
- MetaCyc RXN-12354: (2Z,4E)-2-hydroxyhexa-2,4-dienedioate => 4-oxalocrotonate
